Cd274 (MGI:MGI:1926446)
Organism: Mus musculus
Type: Gene Ontology causal activity model

Annotated activities:
- Cd274 acts causally upstream of or within negative regulation of T cell proliferation [PMID 17016562]
- Cd274 has protein binding; input Pdcd1 [PMID 15568026]
Other statements:
- Cd274 (located in external side of plasma membrane) [PMID 15568026]